MNXR155537: Diacylglycerol acylhydrolase (18:1(9Z)/16:1(9Z))

Reaction: (9Z)-hexadecenoate (MNXM1107900) + 1-monoacylglycerol (18:1(9Z)) (MNXM147360) = 1,2-Diacyl-sn-glycerol (1-(9Z)-octadecenoyl,2-(9Z)-hexadecenoyl, 18:1(9Z)/16:1(9Z)) (MNXM147343) + H2O (WATER)
Not balanced or not checked.

The same reaction in each source database:
- BiGG DAGAH_OLE_HDE_c (Diacylglycerol acylhydrolase (18:1(9Z)/16:1(9Z))): H+ + Hexadecenoate (n-C16:1) + 1-monoacylglycerol (18:1(9Z)) = H2O H2O + 1,2-Diacyl-sn-glycerol (1-(9Z)-octadecenoyl,2-(9Z)-hexadecenoyl, 18:1(9Z)/16:1(9Z))
